Pathway figure: Deciphering the myth of icariin and synthetic derivatives in improving erectile function from a molecular biology perspective: a narrative review
Paper: Deciphering the myth of icariin and synthetic derivatives in improving erectile function from a molecular biology perspective: a narrative review. Yuanjie Niu, et al. Transl Androl Urol. 2022 Jul;11(7):1007-1022. PMC9360520, F1
Text mining of the figure suggests these Homo sapiens genes: SMAD2, SMAD3, SMAD4

Caption: ICA and ICA derivatives regulate PI3K/AKT, Wnt/β-catenin and TGF-β/Smad signaling pathways to regulate stem cell biological behavior. ICA and ICA derivatives promote p-AKT expression, which in turn promotes downstream eNOS/NO expression, activate mTORC1/p70S6K/4EBP1 to promote cell proliferation, inhibits Bcl-2 and GSK3 expression to inhibit apoptosis, and inhibits transcription factor CREB expression. ICA and ICA derivatives regulate the TGF-β/Smad and p38 MAPK pathways mainly by inhibiting Smad2/3 and p38 MAPK phosphorylation, while regulation of the Wnt pathway may be achieved by increasing frizzled class receptor expression and β-catenin phosphorylation. The regulation of these pathways by ICA and ICA derivatives ultimately leads to increased proliferation and differentiation of stem cells and inhibition of apoptosis and fibrosis. ICA, icariin; PI3K, phosphoinositide 3-kinases; Akt, threonine-specific protein kinase Akt; mTORC1, mechanistic target of rapamycin complex 1; ROS, reactive oxygen species; CREB, cAMP-response element binding protein; GSK3β, glycogen synthase kinase 3β; Wnt, wingless-Type MMTV Integration Site Family; AGE, advanced glycation end products; TGFβ1, transforming growth factor-β1; Smad2/3, mothers against decapentaplegic homolog 2/3; p70S6K, ribosomal protein S6 kinase, 70kDa; 4EBP1, 4E-binding protein 1; PIP2, phosphatidylinositol-3,4-bisphosphate; PIP3, phosphatidylinositol-3,4,5-trisphosphate; ATF-2, activating transcription factor-2; DVL, dishevelled segment polarity protein; Bcl-2, B-cell lymphoma-2; NO, nitric oxide; eNOS, endothelial nitric oxide synthase; PRAS60, rolin-rich Akt substrate of 60 kD; CK1α, casein kinase 1α.
